Reaction: 1,5-anhydro-D-fructose (MNXM1060) + 3-nitrophenol (MNXM14595) = m-Nitrophenyl-alpha-D-Glucopyranoside (MNXM168277)
Not balanced or not checked.
Compounds:
- 1,5-anhydro-D-fructose (MNXM1060; chebi:16715), C6H10O5, charge 0, SMILES O=C1CO[C@H](CO)[C@@H](O)[C@@H]1O
- 3-nitrophenol (MNXM14595; chebi:34346), C6H5NO3, charge 0, SMILES O=[N+]([O-])C1=CC=CC(O)=C1
- m-Nitrophenyl-alpha-D-Glucopyranoside (MNXM168277; sabiorkM:23093)

The same reaction in each source database:
- SABIO-RK: m-Nitrophenyl-alpha-D-Glucopyranoside = 1,5-Anhydro-D-fructose + 3-Nitrophenol

Names: exo-(1->4)-alpha-D-glucan lyase
EC numbers: 4.2.2.13 (exo-(1->4)-alpha-D-glucan lyase)
Source identifiers: SABIO-RK 7992
MetaNetX MNXR133607
